Glycerol degradation via glycerol kinase pathway in Alkalilimnicola ehrlichii (strain ATCC BAA-1101 / DSM 17681 / MLHE-1)

Class: Polyol metabolism

Sub-pathway: sn-glycerol 3-phosphate from glycerol
Step 1 of 1: Glycerol kinase, gene glpK (Mlg_1315), UniProt Q0A923, EC 2.7.1.30
  glycerol + ATP = sn-glycerol 3-phosphate + ADP + H(+) [RHEA:21644]
  Regulation: Inhibited by fructose 1,6-bisphosphate (FBP).
  Evidence for the pathway: by sequence model
